RAF1 (Raf-1 proto-oncogene, serine/threonine kinase)
Homo sapiens, Phospho.ELM

Substrates and sites (1):
- MAP2K1 (mitogen-activated protein kinase kinase 1): S218; S222
